Organism: Chromobacterium violaceum (strain ATCC 12472 / DSM 30191 / JCM 1249 / CCUG 213 / NBRC 12614 / NCIMB 9131 / NCTC 9757 / MK)

Sub-pathway: CMP-3-deoxy-D-manno-octulosonate from 3-deoxy-D-manno-octulosonate and CTP
Step 1 of 1: 3-deoxy-manno-octulosonate cytidylyltransferase, gene kdsB (CV_3344), UniProt Q7NSS6, EC 2.7.7.38
  3-deoxy-alpha-D-manno-oct-2-ulosonate + CTP = CMP-3-deoxy-beta-D-manno-octulosonate + diphosphate [RHEA:23448]
  Location: Cytoplasm
  Evidence for the pathway: by sequence model

Pathway: CMP-3-deoxy-D-manno-octulosonate biosynthesis (nucleotide-sugar biosynthesis) in Chromobacterium violaceum (strain ATCC 12472 / DSM 30191 / JCM 1249 / CCUG 213 / NBRC 12614 / NCIMB 9131 / NCTC 9757 / MK).
